MNXR201015: reaction in the MetaNetX namespace

Reaction: a 2-hydroxy carboxylate + O2 = a 2-oxocarboxylate + H2O2
Not balanced or not checked.
Compounds:
- a 2-hydroxy carboxylate (MNXM728356; chebi:58896), C2H2O3*, charge -1, SMILES [*]C(O)C(=O)[O-]
- O2 (MNXM735438; chebi:15379), O2, charge 0, SMILES O=O
- a 2-oxocarboxylate (MNXM730322; chebi:35179), C2O3*, charge -1, SMILES [*]C(=O)C(=O)[O-]
- H2O2 (MNXM732620; chebi:16240), H2O2, charge 0, SMILES [H]OO[H]

The same reaction in each source database:
- Rhea 67936: a 2-hydroxy carboxylate + O2 = a 2-oxocarboxylate + H2O2
